MNXR156588: Very long O-antigen group O:9 export

Reaction: Periplasmic lipopolysaccharide group O:9 with a very long O antigen polysaccharide (MNXM1092211) [side 1] = Periplasmic lipopolysaccharide group O:9 with a very long O antigen polysaccharide (MNXM1092211) [side 2]
Mass and charge balanced. Transport between compartments.

The same reaction in each source database:
- BiGG EX_LPS9_VL_e (Very long O-antigen group O:9 export): Periplasmic lipopolysaccharide group O:9 with a very long O antigen polysaccharide [model boundary] = Periplasmic lipopolysaccharide group O:9 with a very long O antigen polysaccharide [extracellular]
- BiGG LPS9TVL (Very long O-antigen group O:9 periplasmic translocase via ABC transporter): Periplasmic lipopolysaccharide group O:9 with a very long O antigen polysaccharide [extracellular] = Periplasmic lipopolysaccharide group O:9 with a very long O antigen polysaccharide [periplasm]
